A KEGG ortholog group

[Diseases]
Deafness, autosomal dominant (H00604)
Bilateral sudden sensorineural hearing loss (H01705)
Ataxia, intention tremor, and hypotonia syndrome (H02552)

[Functional classification]
KEGG Orthology (KO) > Brite Hierarchies > Protein families: genetic information processing > Transcription factors
Transcription factors > Eukaryotic type > Helix-turn-helix > Homeo domain POU

The ortholog described above: POU domain transcription factor, class 4
KEGG ortholog K09366
Symbol: POU4F, BRN3

[Genes in model organisms]
Homo sapiens (human): POU4F1, POU4F2, POU4F3
Mus musculus (house mouse): Pou4f1, Pou4f2, Pou4f3
Drosophila melanogaster (fruit fly): acj6
Caenorhabditis elegans (nematode): unc-86
Rattus norvegicus (rat): Pou4f1, Pou4f2, Pou4f3
Danio rerio (zebrafish): pou4f3, pou4f2, pou4f4, pou4f1

[References]
Badea TC et al. Combinatorial expression of Brn3 transcription factors in somatosensory neurons: genetic and morphologic analysis. J Neurosci 32:995-1007 (2012) doi:10.1523/JNEUROSCI.4755-11.2012
